Reaction: sn-glycerol 3-phosphate + a menaquinone = a menaquinol + dihydroxyacetone phosphate
Not balanced or not checked.
Compounds:
- sn-glycerol 3-phosphate (MNXM66; chebi:57597), C3H7O6P, charge -2, SMILES O=P([O-])([O-])OC[C@H](O)CO
- a menaquinone (MNXM732747; metacycM:Menaquinones), C16H15O2*, charge 0, SMILES [*]C/C(C)=C/CC1=C(C)C(=O)C2=CC=CC=C2C1=O
- a menaquinol (MNXM736185; metacycM:Menaquinols), C16H17O2*, charge 0, SMILES [*]C/C(C)=C/CC1=C(C)C(O)=C2C=CC=CC2=C1O
- dihydroxyacetone phosphate (MNXM77; chebi:57642), C3H5O6P, charge -2, SMILES O=C(CO)COP(=O)([O-])[O-]

The same reaction in each source database:
- MetaCyc: a menaquinone + sn-glycerol 3-phosphate => a menaquinol + glycerone phosphate
- ModelSEED: Glycerol-3-phosphate + Menaquinones = Glycerone-phosphate + Menaquinols

Names: glycerol-3-phosphate dehydrogenase
EC numbers: 1.1.5.3 (glycerol-3-phosphate dehydrogenase)
Source identifiers: MetaCyc RXN-15740, ModelSEED rxn44862
MetaNetX MNXR143954
